Relations of Homo sapiens ARV1 in Comparative Toxicogenomics Database, through Pathway Commons
Gene-to-gene relations here were derived automatically, often by joining two papers through a shared chemical. They need not mean that one gene acts on the other.

ARV1 has its expression controlled by PPARA [PMID 19710929].
ARV1 is affected by (-)-epigallocatechin 3-gallate [PMID 22079256]; CGP 52608 [PMID 28238834]; Lactic Acid [PMID 30851411]; all-trans-retinoic acid [PMID 33167477]; aristolochic acid A [PMID 33212167]; bisphenol A [PMID 31601247]; copper(II) sulfate [PMID 19549813]; cyclosporin A [PMID 25562108]; dicrotophos [PMID 28302478]; doxorubicin [PMID 29803840]; formaldehyde [PMID 23649840]; gallic acid [PMID 34408198]; methylmercury chloride [PMID 28001369]; nickel atom [PMID 23195993]; pirinixic acid [PMID 19710929]; potassium chromate [PMID 22079256]; valproic acid [PMID 25979313, 29154799]; vorinostat [PMID 27188386].
ARV1 is in a complex with RORA.